Organism: Levilactobacillus brevis (strain ATCC 367 / BCRC 12310 / CIP 105137 / JCM 1170 / LMG 11437 / NCIMB 947 / NCTC 947) (Lactobacillus brevis)

Sub-pathway: malonyl-CoA from acetyl-CoA
Step 1 of 1: Acetyl-coenzyme A carboxylase carboxyl transferase subunit beta, gene accD (LVIS_0927), UniProt Q03RW0, EC 2.1.3.15
  N(6)-carboxybiotinyl-L-lysyl-[protein] + acetyl-CoA = N(6)-biotinyl-L-lysyl-[protein] + malonyl-CoA [RHEA:54728]
  Cofactors: Zn(2+)
  Location: Cytoplasm
  Evidence for the pathway: by sequence model

Pathway: malonyl-CoA biosynthesis (lipid metabolism) in Levilactobacillus brevis (strain ATCC 367 / BCRC 12310 / CIP 105137 / JCM 1170 / LMG 11437 / NCIMB 947 / NCTC 947) (Lactobacillus brevis).
